Automatic matches of the figure's words to Homo sapiens gene names (unchecked): TOPBP1, CDK1, WEE1, ATR, ATRIP, CLSPN, WEE2
Automatic matches of the figure's words to Mus musculus gene names (unchecked): Topbp1, Cdk1, Wee1, Atr, Atrip, Clspn, Wee2

Caption: Gemcitabine causes replicative stress by irreversibly inhibiting ribonucleotide reductase and thereby decreasing dNTP concentration. Decreased dNTP concentration causes stalled replication forks. In response to this replicative stress, the ATR/CHK1/WEE1 pathway is activated and this leads to stabilization of the replicative forks. However, inhibitors of the ATR/CHK1/WEE1 pathway block this compensatory pathway. This leads to persistence of unstable replication forks and ultimately causes genomic catastrophe leading to cancer cell death.
Paper: Biomarker-Guided Development of DNA Repair Inhibitors. James M. Cleary, et al. Mol Cell. ;78(6):1070-1085. PMC7316088, F2
Pathway figure: ATR/CHK1/WEE1 pathway compensates for the replicative stress induced by gemcitabine
